# OapR regulon

Organism: Bordetella avium 197N
Source: RegPrecise 3
Regulator type: Transcription factor
Size: 2 genes in 1 operons
Method: comparative genomics reconstruction; positions are relative to the first gene's start codon

Regulated operons:
- oapT-oapD. Site: ATCTGTACAGTT-(11)-ACCAATACAGCT-(15)-GATTGTATATTT at -192 (score 13.9). Genes: oapT (BAV0504): Omega-amino acid--pyruvate aminotransferase (EC 2.6.1.18), PLP dependent; oapD (BAV0503): Predicted NAD-dependent succinate-semialdehyde dehydrogenase (EC 1.2.1.16).

Biological process: Gamma-aminobutyrate utilization
Regulator family: GntR/MocR
Regulator locus tag: BAV0505
Regulog: OapR - Alcaligenaceae
